Target: GZMM
Organism: Homo sapiens
Identifier: P51124
Protein name: Granzyme M

Regulation collected from pathway and interaction resources:
1. HIF1A (Hypoxia-inducible factor 1-alpha) regulates transcription of GZMM [HTRIdb; PMID 19828020]

Intercellular roles and location: ecm, intracellular, secreted, secreted enzyme, secreted peptidase